Pathway: acetyl-CoA biosynthesis
Organism: Vibrio vulnificus (strain YJ016)

Class: Metabolic intermediate biosynthesis

Sub-pathway: acetyl-CoA from acetate
Step 1 of 2: Acetate kinase 1, gene ackA1 (VV2133), UniProt Q7MJM8, EC 2.7.2.1
  acetate + ATP = acetyl phosphate + ADP [RHEA:11352]
  Cofactors: Mg(2+), Mn(2+)
  Location: Cytoplasm
  Evidence for the pathway: by sequence model
Step 1 of 2: Acetate kinase 2, gene ackA2 (VVA0658), UniProt Q7MEL2, EC 2.7.2.1
  acetate + ATP = acetyl phosphate + ADP [RHEA:11352]
  Cofactors: Mg(2+), Mn(2+)
  Location: Cytoplasm
  Function: Catalyzes the formation of acetyl phosphate from acetate and ATP. Can also catalyze the reverse reaction.
  Evidence for the pathway: by sequence model
